Organism: Homo sapiens

Regulation collected from pathway and interaction resources:
LRRK2 (Leucine-rich repeat serine/threonine-protein kinase 2) inhibits [this gene product] [HINT, SIGNOR; PMID 22363216, 22423108, 29513927]
CSNK1D (Casein kinase I isoform delta) acts on [this gene product] [HPRD, PhosphoPoint, SPIKE; PMID 12181329, 16189514]
Binding partners, no direction known: KDELR1 [BioGRID, HPRD, Lit-BM-17, SPIKE, Wang; PMID 11703931, 9405360, 16189514]; RGS2 [HPRD, SPIKE; PMID 16169070]

Intercellular roles and location: intracellular

Target: ARFGAP1
Identifier: Q8N6T3
Protein name: ADP-ribosylation factor GTPase-activating protein 1